Equation: 3,4-dihydroxybenzoate + H(+) = catechol + CO2
Left side:
- 3,4-dihydroxybenzoate: CHEBI:36241; formula C7H5O4, charge -1; SMILES O=C([O-])c1ccc(O)c(O)c1
- H(+) [hydron]: CHEBI:15378; formula H, charge 1; SMILES [H+]
Right side:
- catechol: CHEBI:18135; formula C6H6O2, charge 0; SMILES Oc1ccccc1O
- CO2 [carbon dioxide]: CHEBI:16526; formula CO2, charge 0; SMILES O=C=O
Reaction SMILES (left to right): O=C([O-])C1=CC(O)=C(O)C=C1.[H+]>>OC1=C(O)C=CC=C1.O=C=O
Status: approved, chemically balanced.

Enzymes curated in Swiss-Prot (3 proteins, 2 organisms):
- Lactiplantibacillus plantarum (strain ATCC BAA-793 / NCIMB 8826 / WCFS1) (Lactobacillus plantarum): lpdC (F9US27; experimental; PMID:23645198)
- Sedimentibacter hydroxybenzoicus (Clostridium hydroxybenzoicum): (P86833; experimental; PMID:8655551); shdC (Q9S4M7; experimental; PMID:7744052, PMID:10438791)

Literature: PMID:8655551

Enzyme classification: EC 4.1.1.63, protocatechuate decarboxylase
Gene Ontology function: GO:0050223 protocatechuate decarboxylase activity
Cross-references: MetaCyc PROTOCATECHUATE-DECARBOXYLASE-RXN; KEGG R00822
Rhea entry RHEA:22416.
